SynGO synapse annotation of Cacng3
Organism: Mus musculus
Type: Gene Ontology causal activity model
Rationale: TARP γ-3 is one of four classical or type-I TARPs, of which only three are expressed in the hippocampus (γ-2, γ-3, γ-8). TARP γ-3 is multipass transmembrane protein which is concentrated in the in the plasma membrane inside the postsynaptic density (PSD) of axodendritic synapses on parvalbumin-positive (PV) interneurons in the adult mouse hippocampus (Figure 5E, F, K). Examination of other types of Schaffer collateral/commissural (SSC) synapses shows that small amounts of TARP γ-3 protein are found in the PSD of perforated and non-perforated synapses on pyramidal cells and axodendritic synapses on PV-negative interneurons. Antibodies used in this paper were validated by immunofluorescence labeling (Figure 7) and electron microscopy (Table 2-3) using KO mice for the corresponding TARP. Examination of the cellular expression of TARP γ-3 in mouse hippocampal neurons shows TARP γ-3, mRNA is significantly higher in PV-positive interneurons than pyramidal cells (similar pattern to TARP γ-2, Figure 6C-D, H, K, N, Q).. Experimental description: Animals. We used male C57BL/6 wild-type (WT) mice and knock-out (KO) mice defective in GluA1, GluA2, GluA3, or GluA4 (Yamasaki et al., 2011) and in TARP γ-2 (Yamazaki et al., 2010), TARP γ-3, or TARP γ-8 (Fukaya et al., 2006) at the adult stage (2-4 months of age). TARP γ-3-KO mice were produced using the C57BL/6N ES cell line RENKA (Mishina and Sakimura, 2007), as reported previously (Fukaya et al., 2006; Yamazaki et al., 2010). All animal experiments were performed in accordance with the guidelines laid down by the animal welfare committees of Hokkaido University. The numbers of mice examined for respective experiments were as follows: in situ hybridization (WT, 6); immunofluorescence (WT, 9; TARP γ-2-KO, 3; TARP γ-3-KO, 3; TARP γ-8-KO, 3); quantitative postembedding immunogold and conventional electron microscopy (WT, 3; TARP γ-2-KO, 3; TARP γ-3-KO, 3; TARP γ-8-KO, 3).
Gene products: Cacng3

Annotated activities:
1. activity of Cacng3 [PMID 27076426]
   occurs in: postsynaptic density membrane (part of Schaffer collateral - CA1 synapse) [PMID 27076426]